A biochemical reaction

Equation:
[Protein]-3-O-(N-acetyl-D-glucosaminyl)-L-threonine + H2O <=> [Protein]-L-threonine + N-Acetyl-D-glucosamine

Compounds:
* H2O (C00001, H2O)
* N-Acetyl-D-glucosamine (C00140, C8H15NO6)
* [Protein]-L-threonine (C19803, C5H8N2O3R2)
* [Protein]-3-O-(N-acetyl-D-glucosaminyl)-L-threonine (C19804, C13H21N3O8R2)

Substrate-product pairs:
* [Protein]-L-threonine / [Protein]-3-O-(N-acetyl-D-glucosaminyl)-L-threonine (RC00397)
* N-Acetyl-D-glucosamine / [Protein]-3-O-(N-acetyl-D-glucosaminyl)-L-threonine (RC00746)

Name of this reaction: [protein]-3-O-(N-acetyl-D-glucosaminyl)-L-threonine N-acetylglucosaminyl hydrolase
KEGG reaction R09673

Enzymes:
* protein O-GlcNAcase (EC 3.2.1.169)

Orthologs:
* protein O-GlcNAcase / histone acetyltransferase (NCOAT, MGEA5, K15719): human OGA

Cross-references:
* RHEA: 48895
